Possible Homo sapiens genes, matched automatically to the figure's text: ACE, ACE2, SMAD2, SMAD3, SMAD4
Possible Mus musculus genes, matched automatically to the figure's text: Ace, Ace2, ras, Smad2, Smad3, Smad4, Apk

Caption: Integrated schematic representation of the local RAAS (classical (ACE/Angiotensin 2/ATR) and counterregulatory non-classical (ACE2/Angiotensin1-7/Mas-r), with its main pro-fibrotic intracellular mechanisms, and its relevant interactions with the profibrotic TGF-β pathway. TGF-β transduce its signal from Table 126. The activation of alternative SMAD-independent signalling cascades (non-canonical pathways) by Table 38. MAPKs, is also required for myofibroblasts pro-fibrotic actions enhancing transcription of pro-fibrotic signals, including TGF-β itself, as part of the positive feedback in fibrosis [].Abbreviations: ACE: angiotensin-converting-enzyme; ALK5: activin receptor-like kinase-1; AT1R: angiotensin II receptor type 1; AT2R: angiotensin II receptor type 2; ERK: extracellular signal-regulated kinase; FAK: focal adhesion kinase; JNK: Jun N-Terminal Kinase; MAPK: mitogen-activated protein kinase; MasR: Mas receptor; MEK: MAPK/ERK kinase SMAD: mothers against decapentaplegic homolog; TAK1: tumour growth factor β-activating kinase-1; TGF-βR: transforming growth factor-β receptor.
Paper: Role of the Renin–Angiotensin–Aldosterone System in Dystrophin-Deficient Cardiomyopathy. Moises Rodriguez-Gonzalez, et al. Int J Mol Sci. 2021 Jan;22(1):356. PMC7796305, F3
Pathway figure: Role of the Renin–Angiotensin–Aldosterone System in Dystrophin-Deficient Cardiomyopathy
